CCR6 (Homo sapiens): relations recorded in Comparative Toxicogenomics Database
Pathway Commons computed the links between genes from records about chemicals. Many just mean that two genes share a chemical or a treatment in the cited papers.

CCR6 has its expression controlled by IL1B [PMID 19273625]; IL23A [PMID 19273625]; NR1I2 [PMID 21127053]; TNF.
CCR6 is affected by 1-nitropyrene [PMID 19428942]; 2,3,7,8-tetrachlorodibenzodioxine [PMID 20106945, 21632981]; 2-naphthylamine [PMID 18247414]; Arsenic [PMID 24675094]; Nicotine [PMID 18247414]; aflatoxin B1 [PMID 27153756]; all-trans-retinoic acid [PMID 15454112]; benzo[a]pyrene [PMID 18247414, 20106945, 21569818, 27901495]; bisphenol A [PMID 31601247]; cannabidiol [PMID 31250491]; cannabinoid [PMID 31250491]; chloropicrin [PMID 26352163]; cyclosporin A [PMID 25562108]; diuron [PMID 35967413]; irinotecan [PMID 15956246]; iron(2+) sulfate (anhydrous) [PMID 19428942]; leflunomide [PMID 28988120]; nickel atom [PMID 14575637, 25583101]; paracetamol [PMID 22230336]; paraoxon [PMID 24413757]; prostaglandin E2 [PMID 19273625]; quercetin [PMID 21632981]; rifampicin [PMID 21127053]; silicon dioxide [PMID 19428942]; sodium arsenite [PMID 28589171].
CCR6 is affected by trichostatin A [PMID 14575637]; urethane [PMID 28818685]; valproic acid [PMID 29154799]; zinc dichloride [PMID 19428942].